One subsystem of OptFlux repository model iLB1027, a genome-scale metabolic model of an organism that the file does not name: 1 reaction and 1 gene.
The model file names no subsystems; reactions are grouped by the subsystem or pathway that their identifiers have in BiGG, VMH, KEGG or MetaCyc, so a group may be only a fragment of its pathway.

1. Cystathionine gamma-synthase
   L-Cysteine + O-Acetyl-L-homoserine -> Acetate + H+ + L-Cystathionine  (mitochondrion)
   Genes: G_309335

Subsystem: Amino acid metabolism: Homocysteine biosynthesis